Pathway figure: RAS oncogene signaling
Paper: RAS oncogenes: weaving a tumorigenic web. Yuliya Pylayeva-Gupta, et al. Nat Rev Cancer. ;11(11):761-774. PMC3632399, F5
Possible Homo sapiens genes, matched automatically to the figure's text: JUN, VEGFA, FGF2, SP1, SP2, MMP9, MMP2, MT-CO2

Caption: a. The induction of pro-angiogenic growth factors (vascular endothelial growth factor A (VEGFA) and fibroblast growth factor 2 (FGF2)) by RAS in neoplastic cells is shown. RAS enhances the transcription of VEGFA by recruiting transcription factors such as SP1, SP2, AP2 and ETS to the VEGFA promoter. RAS also increases the stability of VEGFA mRNA and augments its translation–. The RAS–JUN N-terminal kinase (JNK) signalling axis is responsible for upregulating the transcription of prostaglandin-endoperoxide synthase 2 (PTGS2), which encodes COX2, by activating JUN, a component of the AP1 transcription complex, whereas the RAS–ERK1 and ERK2 pathway contributes to COX2 expression through the phosphorylation of CCAAT/enhancer binding protein-β (C/EBPβ) and ETS transcription factors such as PEA3 (REFS –). Expression of COX2, in turn, increases the levels of VEGFA produced by RAS-transformed cells. b. The release of proteases by neoplastic cells cleaves components of the extracellular matrix (ECM) and releases VEGFA and FGF2, which are trapped in the ECM. Expression of proteases urokinase-type plasminogen activator (uPA), matrix metalloproteinase 2 (MMP2) and MMP9 in RAS-transformed cells is increased by the combined effects of ETS transcription factors (activated by the RAF–ERK pathway) and JUN (activated by the RAC–JNK pathway) binding to the promoters of PEA3–AP1 sites, as well as enhanced translation of polysome-associated MMP9 mRNA,,. Stimulation of uPA expression is also dependent on RAS-mediated activation of RAL GTPase,. This induces neo-proliferation and sprouting of microvessels towards the tumour site. c. The recruitment of macrophages by neoplastic cells (through RAS-induced nuclear factor-κB (NF-κB)-dependent production of the cytokines interleukin-6 (IL-6) and IL-8) and subsequent promotion of endothelial proliferation and sprouting by newly recruited macrophages is shown.
